MPC1 (SGD:S000003048)
Organism: Saccharomyces cerevisiae S288C
Type: Gene Ontology causal activity model

Annotated activities:
- MPC1 acts in pyruvate import into mitochondria [mutant phenotype: PMID 22628554]
- MPC1 has pyruvate transmembrane transporter activity [direct assay: PMID 25672363]
Other statements:
- MPC1 (located in mitochondrial inner membrane) [direct assay: PMID 22628558]
- MPC1 (located in mitochondrion) [high throughput direct assay: PMID 14562095]
- MPC1 (located in peroxisome) [direct assay: PMID 40012703]